MiR-585-5p impedes gastric cancer proliferation and metastasis by orchestrating the interactions among CREB1, MAPK1 and MITF
MiR-585-5p impedes gastric cancer proliferation and metastasis by orchestrating the interactions among CREB1, MAPK1 and MITF. Yunwei Wang, et al. Front Immunol. 2022;13:1008195. PMC9576935, F9

A new miR-585-5p/(CREB1/MAPK1/MITF) signalling pathway inhibits GC (GC) proliferative/metastatic properties. MiR-585-5p was downregulated in GC development, resulting in increased CREB1, MAPK1 and MITF expression. Expression of CREB1, MAPK1 and MITF was upregulated. In particular, upregulated CREB1 activated MITF transcription, further promoting MITF upregulation. MAPK1 phosphorylates the MITF protein at serine 73, which activates MITF pro-cancerous activity, promoting GC proliferative/metastatic properties.
